A drug

## Properties
* Formula: C17H17Cl2N
* Exact mass: 305.0738
* Mol weight: 306.23

## Efficacy
* Antidepressant, Selective serotonin reuptake inhibitor (SSRI)

## Targets
* SLC6A4 (HTT)

## Pathways of the targets
* Serotonergic synapse (hsa04726)

## Metabolism
* Enzyme: CYP2C19, CYP2C9, CYP2B6, CYP3A4

## Class
* Neuropsychiatric agent
* DG01659  Selective serotonin reuptake inhibitor (SSRI)
* Metabolizing enzyme substrate
* DG02919  CYP2B6 substrate
* DG01642  CYP2C9 substrate
* DG01639  CYP2C19 substrate
* DG01633  CYP3A/CYP3A4 substrate
* DG02913  CYP3A4 substrate

Name of this drug: Sertraline (INN)
KEGG drug D02360

## Classification
* Anatomical Therapeutic Chemical (ATC) classification > N NERVOUS SYSTEM > N06 PSYCHOANALEPTICS > N06A ANTIDEPRESSANTS > N06AB Selective serotonin reuptake inhibitors > N06AB06 Sertraline
* Drug groups > Neuropsychiatric agent > DG01659  Selective serotonin reuptake inhibitor (SSRI) > DG00945  Sertraline
* Drug groups > Metabolizing enzyme substrate > DG02919  CYP2B6 substrate > DG00945  Sertraline
* Drug groups > Metabolizing enzyme substrate > DG01642  CYP2C9 substrate > DG00945  Sertraline
* Drug groups > Metabolizing enzyme substrate > DG01639  CYP2C19 substrate > DG00945  Sertraline
* Drug groups > Metabolizing enzyme substrate > DG01633  CYP3A/CYP3A4 substrate > DG02913  CYP3A4 substrate > DG00945  Sertraline
* Target-based classification of drugs > Transporters > Solute carrier family > SLC6 > SLC6A4 (HTT)
* Drug metabolizing enzymes and transporters [br08309.html] > Drug metabolizing enzymes

## Comment
* Same as: C07246
* ATC code: N06AB06
* Chemical structure group: DG00945
* Product (DG00945): D00825<JP/US>

## Cross-references
* CAS: 79617-96-2
* PubChem: 7849419
* PDB-CCD: SRE[PDBj]
* LigandBox: D02360
* NIKKAJI: J33.072H
